Moxd2: innate immunity interactions
Curated in InnateDB. Organism: Mus musculus.

Stat4 interacts with Moxd2 (transcriptional regulation; Moxd2 dna). chromatin immunoprecipitation array, CD4-positive helper T cell, PMID 19710469